Proposed mechanism for reproductive damage induced by ICIs through testicular inflammation, oxidative stress, and ferroptosis, as well as the protective role of RSV against ICIs-induced reproductive toxicity
Resveratrol alleviates testicular toxicity induced by anti-PD-1 through regulating the NRF2-SLC7A11-GPX4 pathway. Halahati· Tuerxun, et al. Front Immunol. 2025;16(NA). PMC11937136, F6

Schematic representation of the proposed mechanism for reproductive damage induced by ICIs through testicular inflammation, oxidative stress, and ferroptosis, as well as the protective role of RSV against ICIs-induced reproductive toxicity. ICIs enhance T cell-mediated immune responses and increase systemic cytokine levels, particularly IFN-γ, within the testis. This leads to a localized inflammatory response, potentially contributing to the disruption of the BTB and an imbalance between oxidative and antioxidant systems, such as the NRF2-KEAP1 pathway and common antioxidant enzymes. Consequently, oxidative stress in the testis may result from these imbalances, acting as an inducer for iron homeostasis disorder, lipid peroxidation, and the subsequent induction of ferroptosis. The purple wireframe on the right illustrates the application of ICIs (indicated by red arrows), which induces downregulation of FTH1 and PFN expression, and upregulation of PFN expression, leading to iron overload in testicular tissue. Furthermore, ICIs exacerbate lipid peroxidation through the upregulation of lipid metabolic enzymes (ACSL4 and COX2) (red arrows in the blue wireframe below) and the inhibition of SLC7A11, GSH, and GPX4 expression (red arrows in the green wireframe on the left). Significantly, RSV can counteract ICIs-induced reproductive toxicity by reducing testicular inflammation, activating the NRF2 signaling pathway, and maintaining iron and lipid homeostasis (blue arrows)

Candidate Homo sapiens genes, from OCR of the figure and alias matching: NQO1, CAT, KEAP1, SLC7A11, SLC3A2, GPX4, ACSL4, MT-CO2
